AMP biosynthesis via de novo pathway in Streptococcus pyogenes serotype M2 (strain MGAS10270)

Class: Purine metabolism

Sub-pathway: AMP from IMP
Step 1 of 2: Adenylosuccinate synthetase, gene purA (MGAS10270_Spy0138), UniProt Q1JIX0, EC 6.3.4.4
  IMP + L-aspartate + GTP = N(6)-(1,2-dicarboxyethyl)-AMP + GDP + phosphate + 2 H(+) [RHEA:15753]
  Cofactors: Mg(2+)
  Location: Cytoplasm
  Evidence for the pathway: by sequence model
